Sesquiterpenes
Homo sapiens, Comparative Toxicogenomics Database, MeSH D012717

Sesquiterpenes results in increased activity of protein:
- CASP3, CASP8, CASP9 (PMID 18070620)

Sesquiterpenes analog results in increased expression of mRNA:
- HMOX1, NQO1 (PMID 30672058)

Sesquiterpenes analog results in increased expression of protein:
- HMOX1, NQO1 (PMID 30672058)

Sesquiterpenes results in increased expression of protein:
- TNFRSF10A, TNFRSF1A (PMID 18070620)

Sesquiterpenes results in increased localization of protein:
- BAX (PMID 18070620)

Sesquiterpenes results in increased cleavage of protein:
- PARP1 (PMID 18070620)

Interactions in context:
- Sesquiterpenes analog inhibits the reaction [ABCB1 protein results in decreased susceptibility to Daunorubicin] (PMID 15466210)
- Sesquiterpenes analog inhibits the reaction [ABCB1 protein results in decreased susceptibility to Vinblastine] (PMID 15466210)
- Sesquiterpenes analog inhibits the reaction [TNF protein results in increased expression of CXCL8 mRNA] (PMID 30672058)
- Sesquiterpenes analog results in increased phosphorylation of and results in decreased activity of GSK3B protein (PMID 30672058)
- 2-(4-morpholinyl)-8-phenyl-4H-1-benzopyran-4-one inhibits the reaction [Sesquiterpenes analog results in increased expression of HMOX1 protein] (PMID 30672058)
- Lithium Chloride promotes the reaction [Sesquiterpenes analog results in increased expression of HMOX1 protein] (PMID 30672058)
- NFE2L2 protein promotes the reaction [Sesquiterpenes analog results in increased expression of HMOX1 protein] (PMID 30672058)
- Sesquiterpenes analog inhibits the reaction [TNF protein results in increased expression of IL6 mRNA] (PMID 30672058)
- Sesquiterpenes analog results in increased expression of and affects the localization of NFE2L2 protein (PMID 30672058)
- Sesquiterpenes analog inhibits the reaction [TNF protein results in increased expression of NFKBIA protein modified form] (PMID 30672058)
- Sesquiterpenes analog inhibits the reaction [TNF protein results in increased expression of RELA protein modified form] (PMID 30672058)
- Sesquiterpenes analog inhibits the reaction [TNF protein results in increased expression of TNF mRNA] (PMID 30672058, 30672058)

Effects on cell and tissue processes:
- Sesquiterpenes analog results in increased activation of protein kinase B activity, in Hep G2 Cells (PMID 30672058)
- Sesquiterpenes analog inhibits the reaction [TNF protein results in increased positive regulation of NF-kappaB transcription factor activity], in Hep G2 Cells (PMID 30672058)
- Sesquiterpenes analog inhibits the reaction [TNF protein results in increased positive regulation of protein import into nucleus], in Hep G2 Cells (PMID 30672058)
- Sesquiterpenes analog inhibits the reaction [[TNF protein results in increased positive regulation of protein import into nucleus] which affects the localization of RELA protein], in Hep G2 Cells (PMID 30672058)
- Sesquiterpenes analog results in increased positive regulation of protein import into nucleus, in Hep G2 Cells (PMID 30672058)
- [Sesquiterpenes analog results in increased positive regulation of protein import into nucleus] which affects the localization of NFE2L2 protein, in Hep G2 Cells (PMID 30672058)
